Reaction catalysed:
- 2-dehydro-3-deoxy-L-fuconate + NAD(+) = 2,4-didehydro-3-deoxy-L-rhamnonate + NADH + H(+)
Rhea reactions: 2-dehydro-3-deoxy-L-fuconate + NAD(+) = 2,4-didehydro-3-deoxy-L-rhamnonate + NADH + H(+) (RHEA:75191); 2-dehydro-3-deoxy-D-arabinonate + NAD(+) = 5-hydroxy-2,4-dioxopentanoate + NADH + H(+) (RHEA:75195)
Pathways recorded on its proteins:
- Carbohydrate degradation; L-fucose degradation (1)
- Carbohydrate degradation (1)

Swiss-Prot proteins (2 in 2 organisms):
- Herbaspirillum huttiense subsp. putei (strain ATCC 14670 / DSM 10281 / JCM 21423 / CCUG 20333 / IAM 15032 / NBRC 102521 / NCIMB 9462 / 266): C785_RS13675 (P0DY78)
- Xanthomonas campestris pv. campestris (strain ATCC 33913 / DSM 3586 / NCPPB 528 / LMG 568 / P 25): XCC4067 (Q8P3K4)

This is EC 1.1.1.434, 2-dehydro-3-deoxy-L-fuconate 4-dehydrogenase.
Class: Oxidoreductases (EC 1.-.-.-) > Acting on the CH-OH group of donors (EC 1.1.-.-) > With NAD(+) or NADP(+) as acceptor (EC 1.1.1.-)
Comments:
- The enzyme, originally described from the bacterium Xanthomonas campestris pv. campestris, participates in an L-fucose degradation pathway.
- It can also act on 2-dehydro-3-deoxy-L-galactonate and 2-dehydro-3-deoxy-D-pentonate.
